Organism: Homo sapiens
General function: Involved in iron ion binding
Specific function: Gamma chains make up the fetal hemoglobin F, in combination with alpha chains
Domains: Globin (PF00042)

Associated metabolites
Heme; Oxygen

Gene Ontology
Component: hemoglobin complex; protein complex; macromolecular complex
Function: oxygen binding; transition metal ion binding; binding; metal ion binding; cation binding; iron ion binding; ion binding; heme binding
Process: gas transport; oxygen transport; establishment of localization; transport

References
PMID 14702039, PMID 15489334, PMID 18083107, PMID 2581851, PMID 7438203, PMID 5554303, PMID 7250702, PMID 14087393, PMID 881729, PMID 5792729, PMID 4429671, PMID 4846278, PMID 4837284, PMID 1127124, PMID 836882, PMID 6172403, PMID 6814491, PMID 6186522, PMID 6186635, PMID 6186636, PMID 6192110, PMID 6206897, PMID 2579547, PMID 2581919, PMID 2420748, PMID 2435680, PMID 3120456, PMID 2442122, PMID 2442123, PMID 2459082, PMID 2459083, PMID 2483933, PMID 2470017, PMID 1703138, PMID 1703139, PMID 1706691, PMID 1714434, PMID 1726095, PMID 8144355, PMID 7713741, PMID 7741137, PMID 7558873, PMID 8718700, PMID 8718701, PMID 8566966, PMID 10722114, PMID 10722115, PMID 11791877, PMID 15645283, PMID 16370494

Protein: Hemoglobin subunit gamma-2 (gene HBG2, UniProt P69892, HMDBP02740, locus 11p15.5); also called Gamma-2-globin, Hb F Ggamma, Hemoglobin gamma-2 chain, Hemoglobin gamma-G chain